CPD-12090 (cpd23230) in ModelSEED biochemistry

formula C27H38N5O10PR2S3, charge 0; SMILES *[NH2+][C@@H](COP(=O)([O-])OCC(C)(C)[C@@H](O)C(=O)NCCC(=O)NCCSC(=O)C1CSC(C2CSC(c3ccccc3O)=N2)N1)C(*)=O

Synonyms: N-desmethyl-pyochelin-PchF; N-desmethyl-pyochelin-[PchF non-ribosomal peptide synthase]

MetaCyc CPD-12090, N-desmethyl-pyochelin-PchF

Formed in:
- NADPH + H+ + CPD-12089 <=> NADP + CPD-12090 (rxn21413)
Consumed in:
- S-Adenosyl-L-methionine + CPD-12090 <=> S-Adenosyl-homocysteine + H+ + CPD-12091 (rxn21414)